Reaction: lactose (MNXM1104432) + phosphate (MNXM9) = lactose 6-phosphate (MNXM1106813) + H2O (WATER)
Mass and charge balanced.

The same reaction in each source database:
- BiGG: Lactose C12H22O11 + Phosphate = H2O H2O + Lactose-6P

Names: Lactose 6-phosphate galactohydrolase Galactose metabolism; beta-galactosidase
EC numbers: 3.2.1.23 (beta-galactosidase)
Source identifiers: BiGG r0380
MetaNetX MNXR189044
